Caption: The NFκB signaling module consisting of canonical and non-canonical pathways. The non-canonical pathway is activated through developmental signals activating NIK/IKK1. This activation results in the degradation of IκBδ and processing of p100 and allows the nuclear translocation of RelA:p50, RelB:p50 and RelB:p52 dimers, which activate genes responsible for organ development. The canonical pathway is activated through pathogen and inflammatory signals activating NEMO/IKK. This activation results in the degradation of IκBα/IκBβ/IκBɛ, allowing for the nuclear translocation of RelA:p50, RelA:RelA and cRel:p50 dimers, which then activate genes responsible for inflammation and survival.
Paper: A single NFκB system for both canonical and non-canonical signaling. Vincent Feng-Sheng Shih, et al. Cell Res. 2011 Jan;21(1):86-102. PMC3193412, F2
Pathway figure: NFKB signaling module consisting of canonical and non-canonical pathways
